ANAPC13 (Homo sapiens): relations recorded in Comparative Toxicogenomics Database
This database curates links between chemicals and genes. Its gene-to-gene pairs are inferred by rule, often only because both genes are linked to the same chemical, so the cited papers may not show a direct effect.

ANAPC13 has its expression controlled by CYP3A4 [PMID 33884520].
ANAPC13 is affected by CGP 52608 [PMID 28238834]; Copper [PMID 30911355]; Glyphosate [PMID 31295307]; aflatoxin M1 [PMID 30928695]; aristolochic acid A [PMID 33212167]; beauvericin [PMID 32407736]; bisphenol A [PMID 25181051, 30903817]; chelator [PMID 30911355]; dicrotophos [PMID 28302478]; doxorubicin [PMID 29803840]; enniatin [PMID 32407736]; formaldehyde [PMID 23649840]; okadaic acid [PMID 23561263]; ozone [PMID 35430440]; trichostatin A [PMID 28542535]; valproic acid [PMID 25979313].
ANAPC13 is in a complex with RORA.